Pathway: adenosylcobalamin biosynthesis
Organism: Aeromonas salmonicida (strain A449)

Class: Cofactor biosynthesis

Sub-pathway: precorrin-2 from uroporphyrinogen III
Step 1 of 1: Siroheme synthase 1, gene cysG1 (ASA_0192), UniProt A4SHL4, EC 2.1.1.107, 1.3.1.76, 4.99.1.4
  uroporphyrinogen III + 2 S-adenosyl-L-methionine = precorrin-2 + 2 S-adenosyl-L-homocysteine + H(+) [RHEA:32459]
  precorrin-2 + NAD(+) = sirohydrochlorin + NADH + 2 H(+) [RHEA:15613]
  siroheme + 2 H(+) = sirohydrochlorin + Fe(2+) [RHEA:24360]
  Evidence for the pathway: by sequence model
Step 1 of 1: Siroheme synthase 2, gene cysG2 (ASA_3524), UniProt A4SRH0, EC 2.1.1.107, 1.3.1.76, 4.99.1.4
  uroporphyrinogen III + 2 S-adenosyl-L-methionine = precorrin-2 + 2 S-adenosyl-L-homocysteine + H(+) [RHEA:32459]
  precorrin-2 + NAD(+) = sirohydrochlorin + NADH + 2 H(+) [RHEA:15613]
  siroheme + 2 H(+) = sirohydrochlorin + Fe(2+) [RHEA:24360]
  Evidence for the pathway: by sequence model

Sub-pathway: sirohydrochlorin from precorrin-2
Step 1 of 1: Siroheme synthase 1, gene cysG1 (ASA_0192), UniProt A4SHL4, EC 2.1.1.107, 1.3.1.76, 4.99.1.4
  uroporphyrinogen III + 2 S-adenosyl-L-methionine = precorrin-2 + 2 S-adenosyl-L-homocysteine + H(+) [RHEA:32459]
  precorrin-2 + NAD(+) = sirohydrochlorin + NADH + 2 H(+) [RHEA:15613]
  siroheme + 2 H(+) = sirohydrochlorin + Fe(2+) [RHEA:24360]
  Evidence for the pathway: by sequence model
Step 1 of 1: Siroheme synthase 2, gene cysG2 (ASA_3524), UniProt A4SRH0, EC 2.1.1.107, 1.3.1.76, 4.99.1.4
  uroporphyrinogen III + 2 S-adenosyl-L-methionine = precorrin-2 + 2 S-adenosyl-L-homocysteine + H(+) [RHEA:32459]
  precorrin-2 + NAD(+) = sirohydrochlorin + NADH + 2 H(+) [RHEA:15613]
  siroheme + 2 H(+) = sirohydrochlorin + Fe(2+) [RHEA:24360]
  Function: Multifunctional enzyme that catalyzes the SAM-dependent methylations of uroporphyrinogen III at position C-2 and C-7 to form precorrin-2 via precorrin-1. Then it catalyzes the NAD-dependent ring dehydrogenation of precorrin-2 to yield sirohydrochlorin. Finally, it catalyzes the ferrochelation of sirohydrochlorin to yield siroheme.
  Evidence for the pathway: by sequence model
